Type: protein
Organism: Homo sapiens

Curated causal relations that act on it:
1. NME1 (Nucleoside diphosphate kinase A) represses the expression of [this protein] by transcriptional regulation (indirect).
  Evidence (PMID 17671192; Homo sapiens): To elucidate the molecular mechanism of Nm23-H1 motility suppression, expression microarray analysis of an MDA-MB-435 cancer cell line overexpressing wild-type Nm23-H1 was done and cross-compared with expression profiles from lines expressing the P96S and S120G mutants. Nine genes, MET, PTN, SMO, FZD1, L1CAM, MMP2, [this protein], CTGF, and EDG2, were down-regulated by wild-type but not by mutant Nm23-H1 expression.

Regulated entity: NETO2
Identifier: Q8NC67
Protein name: Neuropilin and tolloid-like protein 2